Plasminogen activating cascade
Source: PANTHER, through Pathway Commons. Organism: Homo sapiens.
These relations were computed from reaction records, so a cited paper may support only one of the underlying steps.

Relations between its molecules:
LPA changes the state of MMP1, MMP13, MMP3, PLAU, PLAUR.
PLG changes the state of MMP13 [PMID 8663255, 9398846]; MMP1 [PMID 66627, 197917, 2174435, 2176865, 2553780, 3032947 and 6 more]; MMP3 [PMID 1783204, 2383557, 3058116, 7826345, 9398846]; PLAUR [PMID 1381366, 1829461, 1850423, 2521625, 2935528, 3023326 and 13 more]; PLAU [PMID 1829461, 2521625, 2935528, 3023326, 6749491, 6754569 and 1 more].
Found in complexes with one another: PLAU, PLAUR, SERPINB2 [PMID 1689240, 3920216, 10092105, 10722842, 14681455, 16456079 and 6 more].
Found in complexes with one another: PLAU, PLAUR, SERPINE1 [PMID 2503541, 8508955, 14681455, 21199867].
Found in complexes with one another: PLAT, SERPINE1 [PMID 14681455, 26324706].
Found in complexes with one another: LPA, SERPINF2.
Found in complexes with one another: PLG, SERPINF2.

Genes (11): LPA, MMP1, MMP13, MMP3, PLAT, PLAU, PLAUR, PLG, SERPINB2, SERPINE1, SERPINF2